Kir3dl2
Organism: Mus musculus

Receptors in cell-cell communication lists:
- Gm8909: listed by Baccin 2020; membrane ligand; curators' verdict: not expressed